One subsystem of iEcHS_1320, a genome-scale metabolic model of Escherichia coli HS: 326 reactions and 239 genes (part 2 of 2).

171. L-leucine reversible transport via proton symport (periplasm)
   H+ [periplasm] + L-Leucine [periplasm] <-> H+ [cytosol] + L-Leucine [cytosol]
   Genes: brnQ [EcHS_A0471]

172. Galactitol transport via PEP:Pyr PTS (periplasm)
   Galactitol [periplasm] + Phosphoenolpyruvate [cytosol] -> Galactitol 1-phosphate [cytosol] + Pyruvate [cytosol]
   Genes: gatA [EcHS_A2230] and gatB [EcHS_A2229] and gatC [EcHS_A2228] and ptsH [EcHS_A2550] and ptsI [EcHS_A2551]

173. Isethionate transport via ABC system (periplasm)
   ATP [cytosol] + H2O [cytosol] + Isethionic acid [periplasm] -> ADP [cytosol] + H+ [cytosol] + Isethionic acid [cytosol] + Phosphate [cytosol]
   Genes: (tauA [EcHS_A0428] and tauB [EcHS_A0430] and tauC [EcHS_A0431]) or (EcHS_A1045 and EcHS_A1042 and EcHS_A1043)

174. D-galacturonate transport via proton symport, reversible (periplasm)
   D-Galacturonate [periplasm] + H+ [periplasm] <-> D-Galacturonate [cytosol] + H+ [cytosol]
   Genes: EcHS_A3276

175. Lipoate transport via proton symport (periplasm)
   H+ [periplasm] + Lipoate [periplasm] -> H+ [cytosol] + Lipoate [cytosol]

176. L-Lyxose transport via proton symport (periplasm)
   H+ [periplasm] + L-Lyxose [periplasm] -> H+ [cytosol] + L-Lyxose [cytosol]
   Genes: rhaT [EcHS_A4137]

177. D-galactose transport via ABC system (periplasm), EC 3.6.3.17
   ATP [cytosol] + D-Galactose [periplasm] + H2O [cytosol] -> ADP [cytosol] + D-Galactose [cytosol] + H+ [cytosol] + Phosphate [cytosol]
   Genes: (mglA [EcHS_A2283] and mglB [EcHS_A2284] and mglC [EcHS_A2282]) or (EcHS_A4484 and EcHS_A4481 and EcHS_A4482 and EcHS_A4483)

178. D-Malate transport via proton symport (2 H) (periplasm)
   2 H+ [periplasm] + D-Malate [periplasm] -> 2 H+ [cytosol] + D-Malate [cytosol]
   Genes: dctA [EcHS_A3731]

179. D-galactose transport in via proton symport (periplasm)
   D-Galactose [periplasm] + H+ [periplasm] -> D-Galactose [cytosol] + H+ [cytosol]
   Genes: galP [EcHS_A3101]

180. Maltohexaose transport via ABC system (periplasm)
   ATP [cytosol] + H2O [cytosol] + Maltohexaose [periplasm] -> ADP [cytosol] + H+ [cytosol] + Maltohexaose [cytosol] + Phosphate [cytosol]
   Genes: malE [EcHS_A4274] and malF [EcHS_A4273] and malG [EcHS_A4272] and malK [EcHS_A4275]

181. Maltopentaose transport via ABC system (periplasm)
   ATP [cytosol] + H2O [cytosol] + Maltopentaose [periplasm] -> ADP [cytosol] + H+ [cytosol] + Maltopentaose [cytosol] + Phosphate [cytosol]
   Genes: malE [EcHS_A4274] and malF [EcHS_A4273] and malG [EcHS_A4272] and malK [EcHS_A4275]

182. Maltotriose transport via ABC system (periplasm), EC 3.6.3
   ATP [cytosol] + H2O [cytosol] + Maltotriose [periplasm] -> ADP [cytosol] + H+ [cytosol] + Maltotriose [cytosol] + Phosphate [cytosol]
   Genes: malE [EcHS_A4274] and malF [EcHS_A4273] and malG [EcHS_A4272] and malK [EcHS_A4275]

183. Maltotetraose transport via ABC system (periplasm), EC 3.6.3
   ATP [cytosol] + H2O [cytosol] + Maltotetraose [periplasm] -> ADP [cytosol] + H+ [cytosol] + Maltotetraose [cytosol] + Phosphate [cytosol]
   Genes: malE [EcHS_A4274] and malF [EcHS_A4273] and malG [EcHS_A4272] and malK [EcHS_A4275]

184. Maltose transport via ABC system (periplasm), EC 3.6.3.19
   ATP [cytosol] + H2O [cytosol] + Maltose [periplasm] -> ADP [cytosol] + H+ [cytosol] + Maltose [cytosol] + Phosphate [cytosol]
   Genes: malE [EcHS_A4274] and malF [EcHS_A4273] and malG [EcHS_A4272] and malK [EcHS_A4275]

185. Maltose transport via PEP:Pyr PTS (periplasm)
   Maltose [periplasm] + Phosphoenolpyruvate [cytosol] -> Maltose 6'-phosphate [cytosol] + Pyruvate [cytosol]
   Genes: crr [EcHS_A2552] and malX [EcHS_A1696] and ptsH [EcHS_A2550] and ptsI [EcHS_A2551]

186. Mannose-6-phosphate transport via phosphate antiport (periplasm)
   D-Mannose 6-phosphate [periplasm] + 2 Phosphate [cytosol] -> D-Mannose 6-phosphate [cytosol] + 2 Phosphate [periplasm]
   Genes: uhpT [EcHS_A3879]

187. 2-O-alpha-mannosyl-D-glycerate transport via PEP:Pyr PTS (periplasm)
   2(alpha-D-Mannosyl)-D-glycerate [periplasm] + Phosphoenolpyruvate [cytosol] -> 2(alpha-D-Mannosyl-6-phosphate)-D-glycerate [cytosol] + Pyruvate [cytosol]
   Genes: EcHS_A0778 and ptsH [EcHS_A2550] and ptsI [EcHS_A2551]

188. D-mannose transport via PEP:Pyr PTS (periplasm)
   D-Mannose [periplasm] + Phosphoenolpyruvate [cytosol] -> D-Mannose 6-phosphate [cytosol] + Pyruvate [cytosol]
   Genes: manX [EcHS_A1907] and manY [EcHS_A1908] and manZ [EcHS_A1909] and ptsH [EcHS_A2550] and ptsI [EcHS_A2551]

189. Mannitol transport via PEP:Pyr PTS (periplasm)
   D-Mannitol [periplasm] + Phosphoenolpyruvate [cytosol] -> D-Mannitol 1-phosphate [cytosol] + Pyruvate [cytosol]
   Genes: mtlA [EcHS_A3806] and ptsH [EcHS_A2550] and ptsI [EcHS_A2551]

190. Manganese (Mn+2) transport in via proton symport (periplasm)
   H+ [periplasm] + Manganese [periplasm] -> H+ [cytosol] + Manganese [cytosol]
   Genes: mntH [EcHS_A2529]

191. Methanesulfonate transport via ABC system (periplasm)
   ATP [cytosol] + H2O [cytosol] + Methanesulfonate [periplasm] -> ADP [cytosol] + H+ [cytosol] + Methanesulfonate [cytosol] + Phosphate [cytosol]
   Genes: EcHS_A1045 and EcHS_A1042 and EcHS_A1043

192. Methanol reversible transport via diffusion (periplasm)
   Methanol [periplasm] <-> Methanol [cytosol]
   Genes: none (spontaneous)

193. Nicotinic acid uptake (periplasm)
   Nicotinate [periplasm] -> Nicotinate [cytosol]

194. NMN permease (periplasm)
   NMN [periplasm] -> NMN [cytosol]
   Genes: pnuC [EcHS_A0805]

195. NMN transport via NMN glycohydrolase (periplasm), EC 3.2.2.14
   H2O [cytosol] + NMN [periplasm] -> H+ [cytosol] + Nicotinamide [cytosol] + Alpha-D-Ribose 5-phosphate [cytosol]

196. D-methionine transport via ABC system (periplasm)
   ATP [cytosol] + H2O [cytosol] + D-Methionine [periplasm] -> ADP [cytosol] + H+ [cytosol] + D-Methionine [cytosol] + Phosphate [cytosol]
   Genes: metI [EcHS_A0202] and metN [EcHS_A0203] and metQ [EcHS_A0201]

197. L-methionine S-oxide transport via ABC system (periplasm)
   ATP [cytosol] + H2O [cytosol] + L-Methionine Sulfoxide [periplasm] -> ADP [cytosol] + H+ [cytosol] + L-Methionine Sulfoxide [cytosol] + Phosphate [cytosol]

198. L-methionine R-oxide transport via ABC system (periplasm)
   ATP [cytosol] + H2O [cytosol] + L-methionine-R-sulfoxide [periplasm] -> ADP [cytosol] + H+ [cytosol] + L-methionine-R-sulfoxide [cytosol] + Phosphate [cytosol]

199. Orotate transport via proton symport (2 H) (periplasm)
   2 H+ [periplasm] + Orotate [periplasm] -> 2 H+ [cytosol] + Orotate [cytosol]
   Genes: dctA [EcHS_A3731]

200. Phosphatidate transport via ABC system (n-C12:0, periplasm)
   ATP [cytosol] + H2O [cytosol] + 1,2-didodecanoyl-sn-glycerol 3-phosphate [cytosol] -> ADP [cytosol] + H+ [cytosol] + 1,2-didodecanoyl-sn-glycerol 3-phosphate [periplasm] + Phosphate [cytosol]
   Genes: msbA [EcHS_A1021]

201. Phosphatidate transport via ABC system (n-C14:0, periplasm)
   ATP [cytosol] + H2O [cytosol] + 1,2-ditetradecanoyl-sn-glycerol 3-phosphate [cytosol] -> ADP [cytosol] + H+ [cytosol] + 1,2-ditetradecanoyl-sn-glycerol 3-phosphate [periplasm] + Phosphate [cytosol]
   Genes: msbA [EcHS_A1021]

202. L-methionine transport via ABC system (periplasm)
   ATP [cytosol] + H2O [cytosol] + L-Methionine [periplasm] -> ADP [cytosol] + H+ [cytosol] + L-Methionine [cytosol] + Phosphate [cytosol]
   Genes: metI [EcHS_A0202] and metN [EcHS_A0203] and metQ [EcHS_A0201]

203. Phosphatidate transport via ABC system (n-C14:1, periplasm)
   ATP [cytosol] + H2O [cytosol] + 1,2-ditetradec-7-enoyl-sn-glycerol 3-phosphate [cytosol] -> ADP [cytosol] + H+ [cytosol] + 1,2-ditetradec-7-enoyl-sn-glycerol 3-phosphate [periplasm] + Phosphate [cytosol]
   Genes: msbA [EcHS_A1021]

204. Phosphatidate transport via ABC system (n-C16:0, periplasm)
   ATP [cytosol] + H2O [cytosol] + 1,2-dihexadecanoyl-sn-glycerol 3-phosphate [cytosol] -> ADP [cytosol] + H+ [cytosol] + 1,2-dihexadecanoyl-sn-glycerol 3-phosphate [periplasm] + Phosphate [cytosol]
   Genes: msbA [EcHS_A1021]

205. Phosphatidate transport via ABC system (n-C16:1, periplasm)
   ATP [cytosol] + H2O [cytosol] + 1,2-dihexadec-9-enoyl-sn-glycerol 3-phosphate [cytosol] -> ADP [cytosol] + H+ [cytosol] + 1,2-dihexadec-9-enoyl-sn-glycerol 3-phosphate [periplasm] + Phosphate [cytosol]
   Genes: msbA [EcHS_A1021]

206. Phosphatidate transport via ABC system (n-C18:0, periplasm)
   ATP [cytosol] + H2O [cytosol] + 1,2-dioctadecanoyl-sn-glycerol 3-phosphate [cytosol] -> ADP [cytosol] + H+ [cytosol] + 1,2-dioctadecanoyl-sn-glycerol 3-phosphate [periplasm] + Phosphate [cytosol]
   Genes: msbA [EcHS_A1021]

207. Phosphatidate transport via ABC system (n-C18:1, periplasm)
   ATP [cytosol] + H2O [cytosol] + 1,2-dioctadec-11-enoyl-sn-glycerol 3-phosphate [cytosol] -> ADP [cytosol] + H+ [cytosol] + 1,2-dioctadec-11-enoyl-sn-glycerol 3-phosphate [periplasm] + Phosphate [cytosol]
   Genes: msbA [EcHS_A1021]

208. Phenylacetaldehyde reversible transport via proton symport (periplasm)
   H+ [periplasm] + Phenylacetaldehyde [periplasm] <-> H+ [cytosol] + Phenylacetaldehyde [cytosol]

209. Phosphatidylglycerophosphate transport via ABC system (n-C18:1, periplasm)
   ATP [cytosol] + H2O [cytosol] + Phosphatidylglycerophosphate (dioctadec-11-enoyl, n-C18:1) [cytosol] -> ADP [cytosol] + H+ [cytosol] + Phosphatidylglycerophosphate (dioctadec-11-enoyl, n-C18:1) [periplasm] + Phosphate [cytosol]
   Genes: msbA [EcHS_A1021]

210. Phosphatidylethanolamine transport via ABC system (n-C12:0, periplasm)
   ATP [cytosol] + H2O [cytosol] + Phosphatidylethanolamine (didodecanoyl, n-C12:0) [cytosol] -> ADP [cytosol] + H+ [cytosol] + Phosphatidylethanolamine (didodecanoyl, n-C12:0) [periplasm] + Phosphate [cytosol]
   Genes: msbA [EcHS_A1021]

211. Phosphatidylethanolamine transport via ABC system (n-C14:0, periplasm)
   ATP [cytosol] + H2O [cytosol] + Phosphatidylethanolamine (ditetradecanoyl, n-C14:0) [cytosol] -> ADP [cytosol] + H+ [cytosol] + Phosphatidylethanolamine (ditetradecanoyl, n-C14:0) [periplasm] + Phosphate [cytosol]
   Genes: msbA [EcHS_A1021]

212. Phosphatidylethanolamine transport via ABC system (n-C14:1, periplasm)
   ATP [cytosol] + H2O [cytosol] + Phosphatidylethanolamine (ditetradec-7-enoyl, n-C14:1) [cytosol] -> ADP [cytosol] + H+ [cytosol] + Phosphatidylethanolamine (ditetradec-7-enoyl, n-C14:1) [periplasm] + Phosphate [cytosol]
   Genes: msbA [EcHS_A1021]

213. Phosphatidylethanolamine transport via ABC system (n-C16:0, periplasm)
   ATP [cytosol] + H2O [cytosol] + Phosphatidylethanolamine (dihexadecanoyl, n-C16:0) [cytosol] -> ADP [cytosol] + H+ [cytosol] + Phosphatidylethanolamine (dihexadecanoyl, n-C16:0) [periplasm] + Phosphate [cytosol]
   Genes: msbA [EcHS_A1021]

214. Phosphatidylethanolamine transport via ABC system (n-C16:1, periplasm)
   ATP [cytosol] + H2O [cytosol] + Phosphatidylethanolamine (dihexadec-9enoyl, n-C16:1) [cytosol] -> ADP [cytosol] + H+ [cytosol] + Phosphatidylethanolamine (dihexadec-9enoyl, n-C16:1) [periplasm] + Phosphate [cytosol]
   Genes: msbA [EcHS_A1021]

215. Phosphatidylethanolamine transport via ABC system (n-C18:0, periplasm)
   ATP [cytosol] + H2O [cytosol] + Phosphatidylethanolamine (dioctadecanoyl, n-C18:0) [cytosol] -> ADP [cytosol] + H+ [cytosol] + Phosphatidylethanolamine (dioctadecanoyl, n-C18:0) [periplasm] + Phosphate [cytosol]
   Genes: msbA [EcHS_A1021]

216. Phosphatidylethanolamine transport via ABC system (n-C18:1, periplasm)
   ATP [cytosol] + H2O [cytosol] + Phosphatidylethanolamine (dioctadec-11-enoyl, n-C18:1) [cytosol] -> ADP [cytosol] + H+ [cytosol] + Phosphatidylethanolamine (dioctadec-11-enoyl, n-C18:1) [periplasm] + Phosphate [cytosol]
   Genes: msbA [EcHS_A1021]

217. Protoheme transport via ABC system (periplasm), EC 3.6.3.41
   ATP [cytosol] + H2O [cytosol] + Protoheme [cytosol] -> ADP [cytosol] + H+ [cytosol] + Protoheme [periplasm] + Phosphate [cytosol]
   Genes: ccmA [EcHS_A2339] and ccmB [EcHS_A2338] and ccmC [EcHS_A2337] and ccmD [EcHS_A2336] and ccmE [EcHS_A2335]

218. L-phenylalanine reversible transport via proton symport (periplasm)
   H+ [periplasm] + L-Phenylalanine [periplasm] <-> H+ [cytosol] + L-Phenylalanine [cytosol]
   Genes: EcHS_A1556 or aroP [EcHS_A0116] or pheP [EcHS_A0623]

219. Phosphatidylglycerol transport via ABC system (n-C12:0, periplasm)
   ATP [cytosol] + H2O [cytosol] + Phosphatidylglycerol (didodecanoyl, n-C12:0) [cytosol] -> ADP [cytosol] + H+ [cytosol] + Phosphatidylglycerol (didodecanoyl, n-C12:0) [periplasm] + Phosphate [cytosol]
   Genes: msbA [EcHS_A1021]

220. Phosphatidylglycerol transport via ABC system (n-C14:0, periplasm)
   ATP [cytosol] + H2O [cytosol] + Phosphatidylglycerol (ditetradecanoyl, n-C14:0) [cytosol] -> ADP [cytosol] + H+ [cytosol] + Phosphatidylglycerol (ditetradecanoyl, n-C14:0) [periplasm] + Phosphate [cytosol]
   Genes: msbA [EcHS_A1021]

221. Phosphatidylglycerol transport via ABC system (n-C14:1, periplasm)
   ATP [cytosol] + H2O [cytosol] + Phosphatidylglycerol (ditetradec-7-enoyl, n-C14:1) [cytosol] -> ADP [cytosol] + H+ [cytosol] + Phosphatidylglycerol (ditetradec-7-enoyl, n-C14:1) [periplasm] + Phosphate [cytosol]
   Genes: msbA [EcHS_A1021]

222. Phosphatidylglycerol transport via ABC system (n-C16:0, periplasm)
   ATP [cytosol] + H2O [cytosol] + Phosphatidylglycerol (dihexadecanoyl, n-C16:0) [cytosol] -> ADP [cytosol] + H+ [cytosol] + Phosphatidylglycerol (dihexadecanoyl, n-C16:0) [periplasm] + Phosphate [cytosol]
   Genes: msbA [EcHS_A1021]

223. Phosphatidylglycerol transport via ABC system (n-C16:1, periplasm)
   ATP [cytosol] + H2O [cytosol] + Phosphatidylglycerol (dihexadec-9-enoyl, n-C16:1) [cytosol] -> ADP [cytosol] + H+ [cytosol] + Phosphatidylglycerol (dihexadec-9-enoyl, n-C16:1) [periplasm] + Phosphate [cytosol]
   Genes: msbA [EcHS_A1021]

224. Phosphatidylglycerol transport via ABC system (n-C18:0, periplasm)
   ATP [cytosol] + H2O [cytosol] + Phosphatidylglycerol (dioctadecanoyl, n-C18:0) [cytosol] -> ADP [cytosol] + H+ [cytosol] + Phosphatidylglycerol (dioctadecanoyl, n-C18:0) [periplasm] + Phosphate [cytosol]
   Genes: msbA [EcHS_A1021]

225. Phosphatidylglycerol transport via ABC system (n-C18:1, periplasm)
   ATP [cytosol] + H2O [cytosol] + Phosphatidylglycerol (dioctadec-11-enoyl, n-C18:1) [cytosol] -> ADP [cytosol] + H+ [cytosol] + Phosphatidylglycerol (dioctadec-11-enoyl, n-C18:1) [periplasm] + Phosphate [cytosol]
   Genes: msbA [EcHS_A1021]

226. Phosphatidylglycerophosphate transport via ABC system (n-C12:0, periplasm)
   ATP [cytosol] + H2O [cytosol] + Phosphatidylglycerophosphate (didodecanoyl, n-C12:0) [cytosol] -> ADP [cytosol] + H+ [cytosol] + Phosphatidylglycerophosphate (didodecanoyl, n-C12:0) [periplasm] + Phosphate [cytosol]
   Genes: msbA [EcHS_A1021]

227. Phosphatidylglycerophosphate transport via ABC system (n-C14:0, periplasm)
   ATP [cytosol] + H2O [cytosol] + Phosphatidylglycerophosphate (ditetradecanoyl, n-C14:0) [cytosol] -> ADP [cytosol] + H+ [cytosol] + Phosphatidylglycerophosphate (ditetradecanoyl, n-C14:0) [periplasm] + Phosphate [cytosol]
   Genes: msbA [EcHS_A1021]

228. Phosphatidylglycerophosphate transport via ABC system (n-C14:1, periplasm)
   ATP [cytosol] + H2O [cytosol] + Phosphatidylglycerophosphate (ditetradec-7-enoyl, n-C14:1) [cytosol] -> ADP [cytosol] + H+ [cytosol] + Phosphatidylglycerophosphate (ditetradec-7-enoyl, n-C14:1) [periplasm] + Phosphate [cytosol]
   Genes: msbA [EcHS_A1021]

229. Phosphatidylglycerophosphate transport via ABC system (n-C16:0, periplasm)
   ATP [cytosol] + H2O [cytosol] + Phosphatidylglycerophosphate (dihexadecanoyl, n-C16:0) [cytosol] -> ADP [cytosol] + H+ [cytosol] + Phosphatidylglycerophosphate (dihexadecanoyl, n-C16:0) [periplasm] + Phosphate [cytosol]
   Genes: msbA [EcHS_A1021]

230. Phosphatidylglycerophosphate transport via ABC system (n-C16:1, periplasm)
   ATP [cytosol] + H2O [cytosol] + Phosphatidylglycerophosphate (dihexadec-9-enoyl, n-C16:1) [cytosol] -> ADP [cytosol] + H+ [cytosol] + Phosphatidylglycerophosphate (dihexadec-9-enoyl, n-C16:1) [periplasm] + Phosphate [cytosol]
   Genes: msbA [EcHS_A1021]

231. Phosphatidylglycerophosphate transport via ABC system (n-C18:0, periplasm)
   ATP [cytosol] + H2O [cytosol] + Phosphatidylglycerophosphate (dioctadecanoyl, n-C18:0) [cytosol] -> ADP [cytosol] + H+ [cytosol] + Phosphatidylglycerophosphate (dioctadecanoyl, n-C18:0) [periplasm] + Phosphate [cytosol]
   Genes: msbA [EcHS_A1021]

232. L-Prolinylglycine (Pro-Gly) transport via ABC system (periplasm)
   ATP [cytosol] + H2O [cytosol] + L-Prolinylglycine [periplasm] -> ADP [cytosol] + H+ [cytosol] + Phosphate [cytosol] + L-Prolinylglycine [cytosol]
   Genes: dppA [EcHS_A3744] and dppB [EcHS_A3742] and dppC [EcHS_A3741] and dppD [EcHS_A3740] and dppF [EcHS_A3739]

233. L-proline transport via ABC system (periplasm)
   ATP [cytosol] + H2O [cytosol] + L-Proline [periplasm] -> ADP [cytosol] + H+ [cytosol] + Phosphate [cytosol] + L-Proline [cytosol]
   Genes: proV [EcHS_A2813] and proW [EcHS_A2814] and proX [EcHS_A2815]

234. L-proline reversible transport via proton symport (periplasm)
   H+ [periplasm] + L-Proline [periplasm] <-> H+ [cytosol] + L-Proline [cytosol]
   Genes: proP [EcHS_A4351]

235. Na+/Proline-L symporter (periplasm)
   Sodium [periplasm] + L-Proline [periplasm] -> Sodium [cytosol] + L-Proline [cytosol]
   Genes: putP [EcHS_A1131]

236. Psicoselysine transport via proton symport (periplasm)
   H+ [periplasm] + Psicoselysine [periplasm] -> H+ [cytosol] + Psicoselysine [cytosol]
   Genes: EcHS_A3566

237. Pantothenate sodium symporter (periplasm)
   Sodium [periplasm] + (R)-Pantothenate [periplasm] -> Sodium [cytosol] + (R)-Pantothenate [cytosol]
   Genes: panF [EcHS_A3450]

238. Propanal transport via channel (periplasm)
   Propanal [cytosol] <-> Propanal [periplasm]

239. Na+/Propionate symporter (periplasm)
   Sodium [periplasm] + Propionate (n-C3:0) [periplasm] -> Sodium [cytosol] + Propionate (n-C3:0) [cytosol]
   Genes: putP [EcHS_A1131]

240. Putrescine transport via ABC system (periplasm), EC 3.6.3.31
   ATP [cytosol] + H2O [cytosol] + Putrescine [periplasm] -> ADP [cytosol] + H+ [cytosol] + Phosphate [cytosol] + Putrescine [cytosol]
   Genes: (potF [EcHS_A0957] and potG [EcHS_A0958] and potH [EcHS_A0959] and potI [EcHS_A0960]) or (potA [EcHS_A1246] and potB [EcHS_A1245] and potC [EcHS_A1244] and potD [EcHS_A1243]) or (ydcS [EcHS_A1524] and ydcT [EcHS_A1525] and ydcU [EcHS_A1526] and ydcV [EcHS_A1527])

241. Putrescine transport in via proton symport
   H+ [periplasm] + Putrescine [periplasm] -> H+ [cytosol] + Putrescine [cytosol]
   Genes: EcHS_A1411

242. 3-phenylpropionate transport via proton symport, reversible (periplasm)
   H+ [periplasm] + Phenylpropanoate [periplasm] <-> H+ [cytosol] + Phenylpropanoate [cytosol]
   Genes: hcaT [EcHS_A2688]

243. Pyridoxamine import
   Pyridoxamine [periplasm] -> Pyridoxamine [cytosol]

244. Pyridoxal import
   Pyridoxal [periplasm] -> Pyridoxal [cytosol]

245. Pyridoxine import
   Pyridoxine [periplasm] -> Pyridoxine [cytosol]

246. Quinate transport (periplasm)
   Quinate [periplasm] <-> Quinate [cytosol]

247. Shikimate transport in via proton symport (periplasm)
   H+ [periplasm] + Shikimate [periplasm] -> H+ [cytosol] + Shikimate [cytosol]
   Genes: shiA [EcHS_A2104]

248. D-ribose transport via ABC system (periplasm), EC 3.6.3.17
   ATP [cytosol] + H2O [cytosol] + D-Ribose [periplasm] -> ADP [cytosol] + H+ [cytosol] + Phosphate [cytosol] + D-Ribose [cytosol]
   Genes: (EcHS_A4484 and EcHS_A4481 and EcHS_A4482 and EcHS_A4483) or (rbsA [EcHS_A3965] and rbsB [EcHS_A3967] and rbsC [EcHS_A3966] and rbsD [EcHS_A3964])

249. L-rhamnose transport via proton symport (periplasm)
   H+ [periplasm] + L-Rhamnose [periplasm] -> H+ [cytosol] + L-Rhamnose [cytosol]
   Genes: rhaT [EcHS_A4137]

250. Sucrose transport via PEP:Pyr  (periplasm)
   Phosphoenolpyruvate [cytosol] + Sucrose [periplasm] -> Pyruvate [cytosol] + Sucrose 6-phosphate [cytosol]
   Genes: crr [EcHS_A2552] and murP [EcHS_A2565] and ptsH [EcHS_A2550] and ptsI [EcHS_A2551]

251. Sulfoacetate transport via ABC system (periplasm)
   ATP [cytosol] + H2O [cytosol] + Sulfoacetate [periplasm] -> ADP [cytosol] + H+ [cytosol] + Phosphate [cytosol] + Sulfoacetate [cytosol]
   Genes: EcHS_A1045 and EcHS_A1042 and EcHS_A1043

252. D-tartrate transport via proton symport (3 H) (periplasm)
   3 H+ [periplasm] + D-tartrate [periplasm] -> 3 H+ [cytosol] + D-tartrate [cytosol]
   Genes: dcuB [EcHS_A4364]

253. Taurine transport via ABC system (periplasm), EC 3.6.3.36
   ATP [cytosol] + H2O [cytosol] + Taurine [periplasm] -> ADP [cytosol] + H+ [cytosol] + Phosphate [cytosol] + Taurine [cytosol]
   Genes: tauA [EcHS_A0428] and tauB [EcHS_A0430] and tauC [EcHS_A0431]

254. Thiol:disulfide reductase (DsbC)
   Protein disulfide isomerase II (oxidized) [periplasm] + Fused thiol:disulfide interchange protein (reduced) [cytosol] -> Protein disulfide isomerase II (reduced) [periplasm] + Fused thiol:disulfide interchange protein (oxidized) [cytosol]
   Genes: dsbC [EcHS_A3052] and dsbD [EcHS_A4377]

255. Thiol:disulfide reductase (DsbG)
   Fused thiol:disulfide interchange protein (reduced) [cytosol] + Periplasmic disulfide isomerase/thiol-disulphide oxidase (oxidized) [periplasm] -> Fused thiol:disulfide interchange protein (oxidized) [cytosol] + Periplasmic disulfide isomerase/thiol-disulphide oxidase (reduced) [periplasm]
   Genes: dsbD [EcHS_A4377] and dsbG [EcHS_A0656]

256. Trehalose transport via PEP:Pyr PTS (periplasm), EC 2.7.1.69
   Phosphoenolpyruvate [cytosol] + Trehalose [periplasm] -> Pyruvate [cytosol] + Alpha,alpha'-Trehalose 6-phosphate [cytosol]
   Genes: crr [EcHS_A2552] and ptsH [EcHS_A2550] and ptsI [EcHS_A2551] and treB [EcHS_A4494]

257. Thymidine transport in via proton symport (periplasm)
   H+ [periplasm] + Thymidine [periplasm] -> H+ [cytosol] + Thymidine [cytosol]
   Genes: nupC [EcHS_A2530] or nupG [EcHS_A3125]

258. Thiamine transport via ABC system (periplasm)
   ATP [cytosol] + H2O [cytosol] + Thiamin [periplasm] -> ADP [cytosol] + H+ [cytosol] + Phosphate [cytosol] + Thiamin [cytosol]
   Genes: thiB [EcHS_A0072] and thiP [EcHS_A0071] and thiQ [EcHS_A0070]

259. L-tryptophan reversible transport via proton symport (periplasm)
   H+ [periplasm] + L-Tryptophan [periplasm] <-> H+ [cytosol] + L-Tryptophan [cytosol]
   Genes: mtr [EcHS_A3353] or tnaB [EcHS_A3923] or EcHS_A1556 or aroP [EcHS_A0116]

260. Thymine transport out via proton antiport (periplasm)
   H+ [periplasm] + Thymine [cytosol] -> H+ [cytosol] + Thymine [periplasm]

261. L-tyrosine reversible transport via proton symport (periplasm)
   H+ [periplasm] + L-Tyrosine [periplasm] <-> H+ [cytosol] + L-Tyrosine [cytosol]
   Genes: EcHS_A1556 or tyrP [EcHS_A2005] or aroP [EcHS_A0116] or pheP [EcHS_A0623]

262. D-sorbitol transport via PEP:Pyr PTS (periplasm)
   Phosphoenolpyruvate [cytosol] + D-Sorbitol [periplasm] -> Pyruvate [cytosol] + D-Sorbitol 6-phosphate [cytosol]
   Genes: ptsH [EcHS_A2550] and ptsI [EcHS_A2551] and srlA [EcHS_A2838] and srlB [EcHS_A2840] and srlE [EcHS_A2839]

263. Xanthine transport in via proton symport (periplasm)
   H+ [periplasm] + Xanthine [periplasm] -> H+ [cytosol] + Xanthine [cytosol]
   Genes: yicE [EcHS_A3865] or EcHS_A3042

264. Xanthine reversible transport (periplasm)
   Xanthine [periplasm] <-> Xanthine [cytosol]

265. L-xylulose transport in via proton symport (periplasm)
   H+ [periplasm] + L-Xylulose [periplasm] -> H+ [cytosol] + L-Xylulose [cytosol]
   Genes: EcHS_A3781 and EcHS_A3782 and EcHS_A3783

266. D-xylose transport via ABC system (periplasm)
   ATP [cytosol] + H2O [cytosol] + D-Xylose [periplasm] -> ADP [cytosol] + H+ [cytosol] + Phosphate [cytosol] + D-Xylose [cytosol]
   Genes: xylF [EcHS_A3769] and xylG [EcHS_A3770] and xylH [EcHS_A3771]

267. D-xylose transport in via proton symport (periplasm)
   H+ [periplasm] + D-Xylose [periplasm] -> H+ [cytosol] + D-Xylose [cytosol]
   Genes: xylE [EcHS_A4271]

268. Uracil transport in via proton symport (periplasm)
   H+ [periplasm] + Uracil [periplasm] -> H+ [cytosol] + Uracil [cytosol]
   Genes: uraA [EcHS_A2632]

269. Uracil transport in via proton symport (periplasm)
   H+ [periplasm] + Uracil [periplasm] <-> H+ [cytosol] + Uracil [cytosol]
   Genes: EcHS_A1121

270. Urea transport via facilitate diffusion (periplasm)
   Urea [periplasm] <-> Urea [cytosol]
   Genes: glpF [EcHS_A4158]

271. Uridine transport in via proton symport (periplasm)
   H+ [periplasm] + Uridine [periplasm] -> H+ [cytosol] + Uridine [cytosol]
   Genes: nupC [EcHS_A2530] or nupG [EcHS_A3125]

272. L-valine transport via ABC system (periplasm)
   ATP [cytosol] + H2O [cytosol] + L-Valine [periplasm] -> ADP [cytosol] + H+ [cytosol] + Phosphate [cytosol] + L-Valine [cytosol]
   Genes: livF [EcHS_A3652] and livG [EcHS_A3653] and livH [EcHS_A3655] and livJ [EcHS_A3659] and livM [EcHS_A3654]

273. L-valine reversible transport via proton symport (periplasm)
   H+ [periplasm] + L-Valine [periplasm] <-> H+ [cytosol] + L-Valine [cytosol]
   Genes: brnQ [EcHS_A0471] or (EcHS_A2819 and EcHS_A2818)

274. L-serine reversible transport via proton symport (periplasm)
   H+ [periplasm] + L-Serine [periplasm] <-> H+ [cytosol] + L-Serine [cytosol]
   Genes: tdcC [EcHS_A3304]

275. L-serine via sodium symport (periplasm)
   Sodium [periplasm] + L-Serine [periplasm] -> Sodium [cytosol] + L-Serine [cytosol]
   Genes: sstT [EcHS_A3272]

276. 4-hydroxy-L-threonine transport
   4-Hydroxy-L-threonine [periplasm] + H+ [periplasm] <-> 4-Hydroxy-L-threonine [cytosol] + H+ [cytosol]
   Genes: tdcC [EcHS_A3304]

277. 1-deoxy-d-xyluose transport
   1-deoxy-D-xylulose [periplasm] + H+ [periplasm] -> 1-deoxy-D-xylulose [cytosol] + H+ [cytosol]

278. N-Acetyl-D-galactosamine transport via PEP:Pyr PTS  (periplasm)
   N-Acetyl-D-galactosamine [periplasm] + Phosphoenolpyruvate [cytosol] -> N Acetyl D galactosamine 6 phosphate [cytosol] + Pyruvate [cytosol]
   Genes: agaV [EcHS_A3323] and agaW [EcHS_A3324] and agaE [EcHS_A3325] and agaF [EcHS_A3326] and nagA1 [EcHS_A3327]

279. Arginine/agmatine antiport (periplasm)
   Agmatine [cytosol] + L-Arginine [periplasm] <-> Agmatine [periplasm] + L-Arginine [cytosol]
   Genes: adiC [EcHS_A4355]

280. Arginine/ornithine antiporter (periplasm)
   L-Arginine [periplasm] + Ornithine [cytosol] <-> L-Arginine [cytosol] + Ornithine [periplasm]
   Genes: arcD [EcHS_A1680]

281. L-arginine transport out via proton antiport (cytoplasm to periplasm)
   L-Arginine [cytosol] + H+ [periplasm] -> L-Arginine [periplasm] + H+ [cytosol]
   Genes: argO [EcHS_A3081]

282. L-arginine transport via ABC system (periplasm), EC 3.6.3.21
   L-Arginine [periplasm] + ATP [cytosol] + H2O [cytosol] -> ADP [cytosol] + L-Arginine [cytosol] + H+ [cytosol] + Phosphate [cytosol]
   Genes: (argT [EcHS_A2460] and hisM [EcHS_A2457] and hisP [EcHS_A2456] and hisQ [EcHS_A2458]) or (artI [EcHS_A0967] and artJ [EcHS_A0964] and artM [EcHS_A0965] and artP [EcHS_A0968] and artQ [EcHS_A0966])

283. Ornithine transport via ABC system (periplasm), EC 3.6.3.21
   ATP [cytosol] + H2O [cytosol] + Ornithine [periplasm] -> ADP [cytosol] + H+ [cytosol] + Ornithine [cytosol] + Phosphate [cytosol]
   Genes: argT [EcHS_A2460] and hisM [EcHS_A2457] and hisP [EcHS_A2456] and hisQ [EcHS_A2458]

284. L-arabinose transport via ABC system (periplasm), EC 3.6.3.17
   L-Arabinose [periplasm] + ATP [cytosol] + H2O [cytosol] -> ADP [cytosol] + L-Arabinose [cytosol] + H+ [cytosol] + Phosphate [cytosol]
   Genes: araF [EcHS_A1997] and araG [EcHS_A1996] and araH [EcHS_A1995]

285. L-arabinose transport via proton symport (periplasm)
   L-Arabinose [periplasm] + H+ [periplasm] <-> L-Arabinose [cytosol] + H+ [cytosol]
   Genes: araE [EcHS_A2988]

286. L-arabinose transport via proton antiport (periplasm)
   L-Arabinose [cytosol] + H+ [periplasm] -> L-Arabinose [periplasm] + H+ [cytosol]
   Genes: sotB [EcHS_A1610]

287. D-carnitine transport via ABC system (periplasm)
   ATP [cytosol] + D-Carnitine [periplasm] + H2O [cytosol] -> ADP [cytosol] + D-Carnitine [cytosol] + H+ [cytosol] + Phosphate [cytosol]
   Genes: proV [EcHS_A2813] and proW [EcHS_A2814] and proX [EcHS_A2815]

288. D-carnitine outward transport (H+ antiport)
   D-Carnitine [periplasm] + H+ [periplasm] <-> D-Carnitine [cytosol] + H+ [cytosol]
   Genes: proP [EcHS_A4351]

289. L-carnitine/D-carnitine antiporter (periplasm)
   D-Carnitine [cytosol] + L-Carnitine [periplasm] -> D-Carnitine [periplasm] + L-Carnitine [cytosol]
   Genes: caiT [EcHS_A0044]

290. Lysine/Cadaverine antiporter (periplasm)
   1,5-Diaminopentane [cytosol] + H+ [periplasm] + L-Lysine [periplasm] -> 1,5-Diaminopentane [periplasm] + H+ [cytosol] + L-Lysine [cytosol]
   Genes: EcHS_A4373

291. L-lysine transport out via proton antiport (cytoplasm to periplasm)
   H+ [periplasm] + L-Lysine [cytosol] -> H+ [cytosol] + L-Lysine [periplasm]
   Genes: argO [EcHS_A3081]

292. L-lysine transport in via proton symport (periplasm)
   H+ [periplasm] + L-Lysine [periplasm] -> H+ [cytosol] + L-Lysine [cytosol]
   Genes: lysP [EcHS_A2291]

293. L-lysine transport via ABC system (periplasm), EC 3.6.3.21
   ATP [cytosol] + H2O [cytosol] + L-Lysine [periplasm] -> ADP [cytosol] + H+ [cytosol] + L-Lysine [cytosol] + Phosphate [cytosol]
   Genes: argT [EcHS_A2460] and hisM [EcHS_A2457] and hisP [EcHS_A2456] and hisQ [EcHS_A2458]

294. L-cysteine export via ABC system (cytoplasm to periplasm), EC 3.6.3.21
   ATP [cytosol] + L-Cysteine [cytosol] + H2O [cytosol] -> ADP [cytosol] + L-Cysteine [periplasm] + H+ [cytosol] + Phosphate [cytosol]
   Genes: cudC [EcHS_A0990] and cydD [EcHS_A0991]

295. L-cysteine uptake via ABC system (periplasm), EC 3.6.3.21
   ATP [cytosol] + L-Cysteine [periplasm] + H2O [cytosol] -> ADP [cytosol] + L-Cysteine [cytosol] + H+ [cytosol] + Phosphate [cytosol]

296. L-cysteine export via facilitated transport
   L-Cysteine [cytosol] -> L-Cysteine [periplasm]
   Genes: EcHS_A2735 or eamA [EcHS_A1622]

297. Citrate transport out via proton antiport (periplasm)
   Citrate [cytosol] + H+ [periplasm] -> Citrate [periplasm] + H+ [cytosol]

298. Citrate transport via succinate antiport (periplasm)
   Citrate [periplasm] + Succinate [cytosol] -> Citrate [cytosol] + Succinate [periplasm]
   Genes: EcHS_A0663

299. Succinate transport via proton symport (2 H) (periplasm)
   2 H+ [periplasm] + Succinate [periplasm] -> 2 H+ [cytosol] + Succinate [cytosol]
   Genes: dctA [EcHS_A3731]

300. Succinate:aspartate antiporter (periplasm)
   L-Aspartate [periplasm] + Succinate [cytosol] -> L-Aspartate [cytosol] + Succinate [periplasm]
   Genes: dcuA [EcHS_A4379] or dcuB [EcHS_A4364] Closed in the default model.

301. Succintate transport via proton symport (3 H) (periplasm)
   3 H+ [periplasm] + Succinate [periplasm] -> 3 H+ [cytosol] + Succinate [cytosol]
   Genes: dcuB [EcHS_A4364] or dcuA [EcHS_A4379]

302. Succinate transport out via proton antiport (periplasm)
   H+ [periplasm] + Succinate [cytosol] -> H+ [cytosol] + Succinate [periplasm]

303. Tartrate/succinate antiporter (periplasm)
   Succinate [cytosol] + L-tartrate [periplasm] <-> Succinate [periplasm] + L-tartrate [cytosol]
   Genes: EcHS_A3243

304. Succinate:fumarate antiporter (periplasm)
   Fumarate [periplasm] + Succinate [cytosol] -> Fumarate [cytosol] + Succinate [periplasm]
   Genes: dcuB [EcHS_A4364] or dcuA [EcHS_A4379] Closed in the default model.

305. Succinate:malate antiporter (periplasm)
   L-Malate [periplasm] + Succinate [cytosol] -> L-Malate [cytosol] + Succinate [periplasm]
   Genes: dcuA [EcHS_A4379] or dcuB [EcHS_A4364] Closed in the default model.

306. L-malate transport out via proton antiport (periplasm)
   H+ [periplasm] + L-Malate [cytosol] -> H+ [cytosol] + L-Malate [periplasm]

307. Malate transport via proton symport (2 H) (periplasm)
   2 H+ [periplasm] + L-Malate [periplasm] -> 2 H+ [cytosol] + L-Malate [cytosol]
   Genes: dctA [EcHS_A3731]

308. Malate transport via proton symport (3 H) (periplasm)
   3 H+ [periplasm] + L-Malate [periplasm] -> 3 H+ [cytosol] + L-Malate [cytosol]
   Genes: dcuB [EcHS_A4364] or dcuA [EcHS_A4379]

309. Succinate:D-tartrate antiporter (periplasm)
   Succinate [cytosol] + D-tartrate [periplasm] -> Succinate [periplasm] + D-tartrate [cytosol]
   Genes: dcuB [EcHS_A4364] Closed in the default model.

310. Formate transport via proton symport (uptake only, periplasm)
   Formate [periplasm] + H+ [periplasm] -> Formate [cytosol] + H+ [cytosol]
   Genes: EcHS_A1010 or fnt [EcHS_A2626]

311. Formate transport via diffusion (cytoplasm to periplasm)
   Formate [cytosol] -> Formate [periplasm]
   Genes: EcHS_A1010 or fnt [EcHS_A2626]

312. Glutathione export via ABC system (cytoplasm to periplasm)
   ATP [cytosol] + Reduced glutathione [cytosol] + H2O [cytosol] -> ADP [cytosol] + Reduced glutathione [periplasm] + H+ [cytosol] + Phosphate [cytosol]
   Genes: cudC [EcHS_A0990] and cydD [EcHS_A0991]

313. Reduced glutathione via ABC system (periplasm)
   ATP [cytosol] + Reduced glutathione [periplasm] + H2O [cytosol] -> ADP [cytosol] + Reduced glutathione [cytosol] + H+ [cytosol] + Phosphate [cytosol]
   Genes: gsiA [EcHS_A0887] and gsiB [EcHS_A0888] and gsiC [EcHS_A0889] and gsiD [EcHS_A0890]

314. Lactose transport via proton aniport (periplasm)
   H+ [periplasm] + Lactose [cytosol] -> H+ [cytosol] + Lactose [periplasm]
   Genes: setB [EcHS_A2308] or setA [EcHS_A0075] or sotB [EcHS_A1610]

315. Lactose transport via proton symport (periplasm)
   H+ [periplasm] + Lactose [periplasm] <-> H+ [cytosol] + Lactose [cytosol]
   Genes: lacY [EcHS_A0407]

316. Melibiose transport in via symport (periplasm)
   H+ [periplasm] + Melibiose [periplasm] -> H+ [cytosol] + Melibiose [cytosol]
   Genes: melB [EcHS_A4361]

317. Melibiose transport in via antiport (periplasm)
   H+ [periplasm] + Melibiose [cytosol] -> H+ [cytosol] + Melibiose [periplasm]
   Genes: sotB [EcHS_A1610]

318. Spermidine transport via ABC system (periplasm), EC 3.6.3.31
   ATP [cytosol] + H2O [cytosol] + Spermidine [periplasm] -> ADP [cytosol] + H+ [cytosol] + Phosphate [cytosol] + Spermidine [cytosol]
   Genes: (potA [EcHS_A1246] and potB [EcHS_A1245] and potC [EcHS_A1244] and potD [EcHS_A1243]) or (ydcS [EcHS_A1524] and ydcT [EcHS_A1525] and ydcU [EcHS_A1526] and ydcV [EcHS_A1527])

319. Spermidine transport out via proton antiport (periplasm)
   H+ [periplasm] + Spermidine [cytosol] -> H+ [cytosol] + Spermidine [periplasm]
   Genes: mdtI [EcHS_A1673] and mdtJ [EcHS_A1674]

320. L-threonine transport via ABC system (periplasm)
   ATP [cytosol] + H2O [cytosol] + L-Threonine [periplasm] -> ADP [cytosol] + H+ [cytosol] + Phosphate [cytosol] + L-Threonine [cytosol]
   Genes: livF [EcHS_A3652] and livG [EcHS_A3653] and livH [EcHS_A3655] and livJ [EcHS_A3659] and livM [EcHS_A3654]

321. L-threonine efflux transport via proton antiport (periplasm)
   H+ [periplasm] + L-Threonine [cytosol] -> H+ [cytosol] + L-Threonine [periplasm]
   Genes: rhtA [EcHS_A0870] or rhtC [EcHS_A4047]

322. L-threonine reversible transport via proton symport (periplasm)
   H+ [periplasm] + L-Threonine [periplasm] <-> H+ [cytosol] + L-Threonine [cytosol]
   Genes: tdcC [EcHS_A3304]

323. L-threonine  via sodium symport (periplasm)
   Sodium [periplasm] + L-Threonine [periplasm] -> Sodium [cytosol] + L-Threonine [cytosol]
   Genes: sstT [EcHS_A3272]

324. D-arabinose transport via proton symport (periplasm)
   D Arabinose [periplasm] + H+ [periplasm] <-> D Arabinose [cytosol] + H+ [cytosol]
   Genes: araE [EcHS_A2988]

325. D-arabinose transport via proton antiport (periplasm)
   D Arabinose [cytosol] + H+ [periplasm] -> D Arabinose [periplasm] + H+ [cytosol]
   Genes: sotB [EcHS_A1610]

326. D-arabinose transport via ABC system (periplasm)
   D Arabinose [periplasm] + ATP [cytosol] + H2O [cytosol] -> ADP [cytosol] + D Arabinose [cytosol] + H+ [cytosol] + Phosphate [cytosol]
   Genes: araF [EcHS_A1997] and araG [EcHS_A1996] and araH [EcHS_A1995]

Subsystem: Transport, Inner Membrane